Organism: Homo sapiens

Receptors in cell-cell communication lists:
- AR (Androgen receptor): listed by MetaLinksDB; metabolite binding; score 815; metabolite activation

Ligand: Nandrolone phenpropionate